DNA mismatch repair protein MSH3
KEGG ortholog K08736
Symbol: MSH3

Pathways:
* Platinum drug resistance (map01524)
* Mismatch repair (map03430)
* Pathways in cancer (map05200)
* Colorectal cancer (map05210)

Diseases:
* Colorectal cancer (H00020)
* Endometrial cancer (H00026)
* Familial adenomatous polyposis (H01025)

Functional classification:
* KEGG Orthology (KO) > Brite Hierarchies > Protein families: genetic information processing > DNA repair and recombination proteins
* DNA repair and recombination proteins > Eukaryotic type > SSBR (single strand breaks repair) > MMR (mismatch excision repair) > Mismatch and loop recognition factors

Genes in model organisms:
* Homo sapiens (human): MSH3
* Mus musculus (house mouse): Msh3
* Saccharomyces cerevisiae (budding yeast): MSH3
* Arabidopsis thaliana (thale cress): MSH3
* Rattus norvegicus (rat): Msh3
* Danio rerio (zebrafish): msh3
* Schizosaccharomyces pombe (fission yeast): msh3
* Oryza sativa japonica (Japanese rice): 4337442

References:
* Liu K et al. Characterization of the mouse Rep-3 gene: sequence similarities to bacterial and yeast mismatch-repair proteins. Gene 147:169-77 (1994) PMID:7926796
* Lee SD et al. Saccharomyces cerevisiae MSH2-MSH3 and MSH2-MSH6 complexes display distinct requirements for DNA binding domain I in mismatch recognition. J Mol Biol 366:53-66 (2007) doi:10.1016/j.jmb.2006.10.099
